Naphthalene degradation

ModelSEED model template for human. Each reaction is followed by the functional roles that bring it into a model.

H2O + NAD + Salicylaldehyde <=> NADH + 2 H+ + SALC (rxn02107; conditional)
NADH + O2 + H+ + SALC <=> H2O + NAD + Gentisate (rxn07523; conditional)
NADH + O2 + H+ + Naphthalene <=> NAD + cis-1,2-Dihydronaphthalene-1,2-diol (rxn02125; conditional)
NAD + cis-1,2-Dihydronaphthalene-1,2-diol <=> NADH + H+ + 1,2-Naphthalenediol (rxn02877; conditional)
O2 + 1,2-Naphthalenediol <=> H+ + 2-Hydroxychromene-2-carboxylate (rxn02878; conditional)
  requires: 1,2-dihydroxynaphthalene dioxygenase (EC 1.13.11.56)
Fumarate + 2-Methylnaphthalene => Naphthyl-2-methyl-succinic acid (rxn04712; conditional)
  requires: Spore photoproduct lyase (EC 4.1.99.-)
Succinyl-CoA + Naphthyl-2-methyl-succinic acid <=> Succinate + Naphthyl-2-methyl-succinyl-CoA (rxn04713; conditional)
  requires: Acetyl-CoA:acetoacetyl-CoA transferase, alpha subunit (EC 2.8.3.8) AND Acetyl-CoA:acetoacetyl-CoA transferase, beta subunit (EC 2.8.3.8)
H2O + Naphthyl-2-methylene-succinyl-CoA <=> Naphthyl-2-hydroxymethyl-succinyl CoA (rxn04715; conditional)
CoA + Naphthyl-2-oxomethyl-succinyl-CoA <=> Succinyl-CoA + 2-Naphthoyl-CoA (rxn04717; conditional)
H2O + 2-Naphthoyl-CoA <=> CoA + H+ + 2-Naphthoic acid (rxn07671; conditional)
NADH + O2 + H+ + 1-Methylnaphthalene <=> NAD + cis-1,2-Dihydroxy-1,2-dihydro-8-methylnaphthalene (rxn04718; conditional)
NAD + cis-1,2-Dihydroxy-1,2-dihydro-8-methylnaphthalene <=> NADH + H+ + 1,2-Dihydroxy-8-methylnaphthalene (rxn04719; conditional)
O2 + 1,2-Dihydroxy-8-methylnaphthalene <=> H+ + 2-Hydroxy-8-methylchromene-2-carboxylate (rxn04720; gapfilling)
2-Hydroxy-8-methylchromene-2-carboxylate <=> 2-Hydroxy-3-methylbenzalpyruvate (rxn04721; conditional)
H2O + 2-Hydroxy-3-methylbenzalpyruvate <=> Pyruvate + 3-Methylsalicylaldehyde (rxn04722; conditional)
Pyruvate + Salicylaldehyde <=> H2O + trans-O-Hydroxybenzylidenepyruvate (rxn03484; conditional)
trans-O-Hydroxybenzylidenepyruvate <=> 2-Hydroxychromene-2-carboxylate (rxn03485; conditional)
NADH + O2 + H+ + 1-Methylnaphthalene <=> H2O + NAD + 1-Naphthalenemethanol (rxn04725; conditional)
NAD + 1-Naphthalenemethanol <=> NADH + H+ + 1-Naphthaldehyde (rxn04726; conditional)
  requires: alcohol dehydrogenase (EC 1.1.1.1)
H2O + NAD + 1-Naphthaldehyde <=> NADH + 2 H+ + 1-Naphthoic acid (rxn04727; conditional)
NADH + O2 + H+ + 1-Naphthoic acid <=> NAD + cis-1,2-Dihydroxy-1,2-dihydro-8-carboxynaphthalene (rxn04728; conditional)
O2 + 1,2-Dihydroxy-8-carboxynaphthalene <=> H+ + 2-Carboxy-2-hydroxy-8-carboxychromene (rxn04730; gapfilling)
2-Carboxy-2-hydroxy-8-carboxychromene <=> 2-Hydroxy-3-carboxybenzalpyruvate (rxn04731; conditional)
H2O + 2-Hydroxy-3-carboxybenzalpyruvate <=> Pyruvate + 3-Formylsalicylic acid (rxn04732; conditional)
H2O + O2 + 3-Formylsalicylic acid <=> H2O2 + H+ + 2-Hydroxyisophthalic acid (rxn04733; conditional)
H+ + 2-Hydroxyisophthalic acid <=> CO2 + SALC (rxn04734; conditional)
NADPH + O2 + H+ + SALC <=> H2O + NADP + Gentisate (rxn07524; conditional)
NADH + O2 + H+ + 2-Methylnaphthalene <=> H2O + NAD + (2-Naphthyl)methanol (rxn04735; conditional)
NAD + (2-Naphthyl)methanol <=> NADH + H+ + 2-Naphthaldehyde (rxn04736; conditional)
  requires: alcohol dehydrogenase (EC 1.1.1.1)
H2O + NAD + 2-Naphthaldehyde <=> NADH + 2 H+ + 2-Naphthoic acid (rxn04737; conditional)
2-Hydroxy-7-hydroxymethylchromene-2-carboxylate <=> 2-Hydroxy-4-hydroxymethylbenzalpyruvate (rxn04742; conditional)
H2O + 2-Hydroxy-4-hydroxymethylbenzalpyruvate <=> Pyruvate + 4-Hydroxymethylsalicylaldehyde (rxn04743; conditional)
H2O + NAD + 4-Hydroxymethylsalicylaldehyde <=> NADH + 2 H+ + 4-Hydroxymethylsalicylate (rxn04744; conditional)
NADH + O2 + 2 H+ + 4-Hydroxymethylsalicylate => H2O + NAD + CO2 + 4-Hydroxymethylcatechol (rxn04745; conditional)
  requires: Salicylate hydroxylase (EC 1.14.13.1)
NADH + O2 + H+ + 2-Methylnaphthalene <=> NAD + cis-1,2-Dihydroxy-1,2-dihydro-7-methylnaphthalene (rxn04746; conditional)
NADH + O2 + 2 H+ + m-Cresotic acid => H2O + NAD + CO2 + 4-Methylcatechol (rxn04748; conditional)
  requires: Salicylate hydroxylase (EC 1.14.13.1)
O2 + 1,2-Dihydroxynaphthalene-6-sulfonate <=> H+ + (Z)-4-(2-Hydroxy-5-sulfonatophenyl)-2-oxo-3-butenoate (rxn07498; gapfilling)
2 H2O + (Z)-4-(2-Hydroxy-5-sulfonatophenyl)-2-oxo-3-butenoate => Pyruvate + 3 H+ + 5-Sulfosalicylate (rxn15698; gapfilling)
H2O + NAD + 3-Methylsalicylaldehyde <=> NADH + 2 H+ + 3-Methylsalicylate (rxn04723; conditional)
NADH + O2 + 2 H+ + 3-Methylsalicylate => H2O + NAD + CO2 + 3-Methylcatechol (rxn04724; conditional)
  requires: Salicylate hydroxylase (EC 1.14.13.1)
NADH + O2 + H+ + (2-Naphthyl)methanol <=> NAD + cis-1,2-Dihydroxy-1,2-dihydro-7-hydroxymethylnaphthalene (rxn04739; conditional)
NAD + cis-1,2-Dihydroxy-1,2-dihydro-7-hydroxymethylnaphthalene <=> NADH + H+ + 1,2-Dihydroxy-7-hydroxymethylnaphthalene (rxn04740; conditional)
O2 + 1,2-Dihydroxy-7-hydroxymethylnaphthalene <=> H+ + 2-Hydroxy-7-hydroxymethylchromene-2-carboxylate (rxn04741; gapfilling)